# hsa-miR-20a-5p (part 1 of 2)

Organism: Homo sapiens
Source: miRTarBase
Content: experimentally tested microRNA to target interactions; genes are those of the organism named

Repressed targets with strong evidence (71):
- ATG7 (autophagy related 7): Immunofluorescence, Immunoprecipitaion (IP), Luciferase reporter assay, qRT-PCR, Western blotting (site CUAUGUGGUUUAAGAGCACUUUA); PMID 32661238
- ARHGAP12 (Rho GTPase activating protein 12): Reporter assay; PMID 21751348
- EPAS1 (endothelial PAS domain protein 1): Luciferase reporter assay (site ctttttctgagatgctcacttta, atcctgctcacaaaatcacttta); PMID 24194900
- BMPR2 (bone morphogenetic protein receptor type 2): Luciferase reporter assay, qRT-PCR, Western blot (site GCACTTT); PMID 19390056
- KIT (KIT proto-oncogene, receptor tyrosine kinase): Luciferase reporter assay, Microarray, Northern blot, qRT-PCR, Western blot; PMID 21880628
- BCL2L11 (BCL2 like 11): Luciferase reporter assay, Western blot (site AGUCUCCUGACUAGAGCACUUUA, UGACAGGGUAAUUGCCACUUUAC); PMID 27888798
- NFKBIB (NFKB inhibitor beta): Immunohistochemistry, Luciferase reporter assay, qRT-PCR, Western blot; PMID 26286834
- CRIM1 (cysteine rich transmembrane BMP regulator 1): Luciferase reporter assay (site CAAACAGCCCUUAGCACUUUU, CAAACAGCCCUUAACUCGUUU); PMID 21743293
- PRKG1 (protein kinase cGMP-dependent 1): Immunocytochemistry, Luciferase reporter assay, qRT-PCR, Western blot; PMID 25447536
- BAMBI (BMP and activin membrane bound inhibitor): Luciferase reporter assay (site cugcuggacaggagcacuuua, CUGCUGGACAGGACCGCGTTA); PMID 21743293
- HIF1A (hypoxia inducible factor 1 subunit alpha): Luciferase reporter assay, Western blot, Northern blot, qRT-PCR (site AUCAUUUUACACAUUUUAGUCACUUUGUGCAUUUG, AUCUACACUAGUCAGUGCAG); Luciferase reporter assay, qRT-PCR, Western blot; Luciferase reporter assay, Western blot, Northern blot, qRT-PCR, Other, HITS-CLIP; PMID 18632605, 23911400, 20144731
- TGFBR2 (transforming growth factor beta receptor 2): Immunoblot, Luciferase reporter assay, Microarray, qRT-PCR, Western blot (site UAGCCAAUAACAUUUGCACUUUA); Luciferase reporter assay, Microarray, Reporter assay; Luciferase reporter assay (site uagccaauaacauuugcacuuua); Immunoblot, Immunohistochemistry, In situ hybridization, Luciferase reporter assay, qRT-PCR (site UAGCCAAUAACAUUUGCACUUUA, UAGCCAAUAACAUUUAAUUAAAU); Immunoblot, Immunofluorescence, Luciferase reporter assay, qRT-PCR; Immunoblot, Luciferase reporter assay, Microarray, qRT-PCR, Western blot, Other, Reporter assay, HITS-CLIP, PAR-CLIP; PMID 20940405, 16461460, 27080303, 27508097, 26729221, 20144731, 32117757
- PKNOX1 (PBX/knotted 1 homeobox 1): Luciferase reporter assay (site UAUAUGUAGAUAUAGAAGAGUGCACUUUUCUAU, UAUAUGUAGAUAUAGAAGAGUGACGCGUUCUAU); PMID 27123834
- TSG101 (tumor susceptibility 101): Reporter assay; PMID 21751348
- RB1CC1 (RB1 inducible coiled-coil 1): Luciferase reporter assay (site UAAUCAGCAAUCUUCAAAAGCACUUUC, UAAUCAGCAAUCUUCAAUUCGUGAAA); PMID 26829385
- CCND1 (cyclin D1): Luciferase reporter assay, qRT-PCR, Western blot (site AUUCCAUUUCCAAGCACUUUCAGUCCAAUA); Luciferase reporter assay; qRT-PCR, Western blot; Luciferase reporter assay, qRT-PCR, Western blot, Other, PAR-CLIP, HITS-CLIP (site ucAUAUGCAUGUAGUCACUUUa, aaACCAUUCCAUUUCCAAGCACUUUc); Luciferase reporter assay, qRT-PCR, Western blot, Other, PAR-CLIP, HITS-CLIP; PMID 18695042, 21283765, 23836497, 34096637, 19823025
- SMAD4 (SMAD family member 4): Luciferase reporter assay, qRT-PCR, Western blot (site UUUUUUUUUUCUUUUGCACUUUU, UUUUUUUUUUCUUUUGCACCCCU); PMID 27286257
- PKD1 (polycystin 1, transient receptor potential channel interacting): Luciferase reporter assay; PMID 23344677
- ZFYVE9 (zinc finger FYVE-type containing 9): Immunoblot, Immunohistochemistry, In situ hybridization, Luciferase reporter assay, qRT-PCR (site AUACCCAAAUCAUUUGCACUUUA, AUACCCAAAUCAUUUAAUUAAAA); Immunoblot, Immunofluorescence, Luciferase reporter assay, qRT-PCR; PMID 27508097, 26729221
- ERBB3 (erb-b2 receptor tyrosine kinase 3): Luciferase reporter assay, Western blotting, Immunoprecipitaion (IP), RNA-seq, qRT-PCR, ELISA; PMID 32206115
- RB1 (RB transcriptional corepressor 1): Luciferase reporter assay; PMID 21283765
- ATG16L1 (autophagy related 16 like 1): Immunofluorescence, Immunoprecipitaion, Luciferase reporter assay, qRT-PCR, Western blot (site aucacuuuuaaauuugcacuuua, ttgaccc); PMID 26165754
- CDKN1A (cyclin dependent kinase inhibitor 1A): qRT-PCR, Luciferase reporter assay, Western blot; Luciferase reporter assay, qRT-PCR;Other; Luciferase reporter assay; Luciferase reporter assay, qRT-PCR, Western blot (site UGGCACUUUGA, UGGGAAAAUGA); PMID 20190813, 18941111, 21283765, 23333058
- RUNX3 (RUNX family transcription factor 3): Immunohistochemistry, Luciferase reporter assay, qRT-PCR, Western blot (site AGACCGGCUCCUCCAUGCACUUUA, AGACCGGCUCCUCCAUCCUCAUAA); PMID 27748919
- WEE1 (WEE1 G2 checkpoint kinase): Luciferase reporter assay; PMID 21283765
- PTPRO (protein tyrosine phosphatase receptor type O): Luciferase reporter assay; PMID 27720936
- TIMP2 (TIMP metallopeptidase inhibitor 2): Luciferase reporter assay; PMID 24704830
- EGR2 (early growth response 2): Flow, Luciferase reporter assay, qRT-PCR, Western blot (site CAAAACUGAUGUGCACUUUA); PMID 23924943
- UBE2C (ubiquitin conjugating enzyme E2 C): Luciferase reporter assay, qRT-PCR, Western blot (site AAGAAGUUGGACGAAGAAACCUACUCAAAGCAGGUCACCAGCCAGGA); PMID 25760688
- MCL1 (MCL1 apoptosis regulator, BCL2 family member): Immunohistochemistry, Luciferase reporter assay, qRT-PCR, Western blot (site ucuaaggaccuaaaagcacuuuua, ucuaaggaccuaaaaguguccua); PMID 23594563
- MEF2D (myocyte enhancer factor 2D): Luciferase reporter assay (site CTGATTGCACGGGTGTACTTTTG, CTGATTGCACGGGTGTACATATC); PMID 19666108
- DAPK3 (death associated protein kinase 3): GFP reporter assay, qRT-PCR, Western blot; PMID 26117336
- PURA (purine rich element binding protein A): Luciferase reporter assay; PMID 22835829
- ETV1 (ETS variant transcription factor 1): Luciferase reporter assay, qRT-PCR, microarray, Western blotting; PMID 23969726
- REST (RE1 silencing transcription factor): Luciferase reporter assay, Western blot (site GCACUUUA); PMID 26996236
- TGFBR1 (transforming growth factor beta receptor 1): Immunoblot, Immunofluorescence, Luciferase reporter assay, qRT-PCR; PMID 26729221
- MYC (MYC proto-oncogene, bHLH transcription factor): Western blot; PMID 18695042
- MAP2K3 (mitogen-activated protein kinase kinase 3): Luciferase reporter assay (site UAAAGUGCUUAUAGUGCAGGUAG, CTGAATGGTCATAGCACACTTTGG); PMID 22696064
- DNMT1 (DNA methyltransferase 1): Luciferase reporter assay; PMID 23306545
- EGLN3 (egl-9 family hypoxia inducible factor 3): Luciferase reporter assay, Western blot; PMID 22182733
- RBL2 (RB transcriptional corepressor like 2): Luciferase reporter assay; PMID 21283765
- MAP3K12 (mitogen-activated protein kinase kinase kinase 12): Luciferase reporter assay (site CTGTTTACACATTTTGCACTTG, CTGTTTACACATTTTGGACATG); PMID 19666108
- E2F1 (E2F transcription factor 1): Western blot; Luciferase reporter assay, Northern blot, Western blot, Reporter assay (site UGGGGGGGCUCUAACUGCACUUUC, CCUGCCUCCCACUGCUCUGCCCCACCCUCCAAUCUGCACUUUG); Luciferase reporter assay; Immunofluorescence, Luciferase reporter assay, Microarray, qRT-PCR, Western blot; Luciferase reporter assay (site GGCCAGGCUGGAGCCGCACUUUC); PMID 19110058, 18025036, 18836483, 15944709, 21283765, 23868977, 27282946
- LIMK1 (LIM domain kinase 1): Luciferase reporter assay, Microarray, qRT-PCR, Western blot; PMID 24858712
- MAP3K5 (mitogen-activated protein kinase kinase kinase 5): Luciferase reporter assay, qRT-PCR, Western blot (site GAGGAGAAAGGCGCUGCACUUUAAAUCCAGUAUUUGUUUACUCAUGUUAAA); PMID 23087182
- TP53INP1 (tumor protein p53 inducible nuclear protein 1): Luciferase reporter assay, qRT-PCR, Western blot (site UACACUUUAUU, UAGAAAAUAUU); PMID 23333058
- APP (amyloid beta precursor protein): Luciferase reporter assay, Western blot; GFP reporter assay, qRT-PCR, Western blot (site CCCUGUUCAUUGUAAGCACUUUU, CCCUGUUCAUUGUAAGGACAUAU); PMID 19110058, 20458444
- RBL1 (RB transcriptional corepressor like 1): Luciferase reporter assay; PMID 21283765
- SMAD7 (SMAD family member 7): Luciferase reporter assay, qRT-PCR, Western blot (site aaataaagaaaAGATGCACTTTgctt); PMID 23665284
- TCEAL1 (transcription elongation factor A like 1): Luciferase reporter assay, Microarray, Northern blot, qRT-PCR, Western blot; Other, Luciferase reporter assay, Microarray, Northern blot, qRT-PCR, Western blot; PMID 23059786, 18941111
- ABL2 (ABL proto-oncogene 2, non-receptor tyrosine kinase): Luciferase reporter assay, qRT-PCR, Western blot (site GCAACACAGCAAUGUGCACUUUG, AUAAUGUAUAUGACAGCACUUUG); PMID 24464651
- PPARG (peroxisome proliferator activated receptor gamma): Luciferase reporter assay (site UUUACUGUGAAAAAGCATTTTA, UUUACUGUGAAAAAUCAUCUUA); PMID 21743293
- KIF26B (kinesin family member 26B): , Luciferase reporter assay, qRT-PCR, Western blot (site UGUGAGAACUGAAAAAGCACUUUG, UGUGAGACUGAAAAAGACCGCU); PMID 27499703
- ANKH (ANKH inorganic pyrophosphate transport regulator): Luciferase reporter assay (site GCACTTTA, TACAGGGC); PMID 27142968
- PTEN (phosphatase and tensin homolog): Luciferase reporter assay; Luciferase reporter assay, qRT-PCR, Western blot, Other, HITS-CLIP, microarray; Luciferase reporter assay, Western blotting, qRT-PCR (site GGAUUAAUAAAGAUGGCACUUUC); PMID 21283765, 31490024, 33537818
- TRIM32 (tripartite motif containing 32): HITS-CLIP, luciferasereporterassay, westernblotting, qrt-pcr (site ACUAGUUAUUAGAGCCACUUUAU); PMID 32319789
- RUNX1 (RUNX family transcription factor 1): Luciferase reporter assay, qRT-PCR, Western blot (site ACACATGCAGTAGCACTTTG, ACACATGCAGTGGGAGTGTG); PMID 17589498
- RGS5 (regulator of G protein signaling 5): ChIP-seq, qRT-PCR, Luciferase reporter assay; PMID 23308108
- IRF2 (interferon regulatory factor 2): Luciferase reporter assay, Microarray, Northern blot, qRT-PCR, Western blot; PMID 21880628
- ITGB8 (integrin subunit beta 8): Luciferase reporter assay, qRT-PCR (site ACUAGUGUCGUUGUAGCACUUUA, ACUAGUGUCGUUGUAGGAGUAUA); PMID 23602254
- BCL2 (BCL2 apoptosis regulator): Luciferase reporter assay (site CACCATTAGCTATAATGGCACTTTG, CACCATTAGCTATAATGGCAGTCTG); PMID 19666108
- SIRPA (signal regulatory protein alpha): Luciferase reporter assay; PMID 23562609
- BNIP2 (BCL2 interacting protein 2): qRT-PCR, Western blot (site UUAAACUCUCACUAUGGCCUCAUAA); PMID 21242194
- PPP2R2A (protein phosphatase 2 regulatory subunit Balpha): Luciferase reporter assay; PMID 27720936
- CCND2 (cyclin D2): Luciferase reporter assay; PMID 21283765
- GJA1 (gap junction protein alpha 1): Luciferase reporter assay, qRT-PCR, Western blot (site TTCCATTGTTAAAATTTGCACTTTGAAGGT, TTCCATTGTTAAAATTTCGTGAAAGAAGGT); PMID 22785209
- FBXO31 (F-box protein 31): Luciferase reporter assay, qRT-PCR, Western blot; PMID 25115392
- PHLPP2 (PH domain and leucine rich repeat protein phosphatase 2): Immunoblot, Luciferase reporter assay; PMID 22116552
- STAT3 (signal transducer and activator of transcription 3): qRT-PCR, Western blot; Luciferase reporter assay, Microarray, Northern blot, qRT-PCR, Western blot; PMID 23836497, 23059786
- DUSP2 (dual specificity phosphatase 2): qRT-PCR, Western blot, Reporter assay (site AGCACTTTA); PMID 22648654
- VEGFA (vascular endothelial growth factor A): ELISA, Luciferase reporter assay (site GAGACTCTGCGCAGAGCACTTTG, AGACTCTGCGCAGAGCACTTTG); ELISA, Luciferase reporter assay, Other; PMID 18320040, 27080303; Luciferase reporter assay; PMID 27080303

Tested and not found to be a functional target (4):
- MAPK9 (mitogen-activated protein kinase 9): Luciferase reporter assay; PMID 21283765
- NRAS (NRAS proto-oncogene, GTPase): Western blot; PMID 19110058
- E2F3 (E2F transcription factor 3): Luciferase reporter assay; PMID 21283765
- THBS1 (thrombospondin 1): Microarray, qRT-PCR; PMID 20940405

Weak evidence from CLASH, PMID 23622248 (149):
ORMDL3, NAXE, MORF4L2, INSIG1, FHL3, PLEKHM3, SARAF, RNGTT, BACH1, PPP6R3, CDK16, PTPRS, NCOA3, MRS2, RPA2, B4GALT2, ZNFX1, SSRP1, PBXIP1, PHF8, DDX5, RPL21, SELENBP1, BTBD2, LYPD6,
GPN2, MPHOSPH8, TMX4, PTPN23, RBM10, ARPC2, C9orf78, RTF2, ATP8B2, NCOR2, NAP1L1, RPS27, TMEM97, YBX1, NUP214, RPS10, HEXIM1, PCNX4, BLTP2, AKR7A2, L2HGDH, MT-ATP6, TUBB, ARL9, PLXNA1,
KDM4D, VEZF1, PGK1, WBP4, C11orf68, PHYH, MAGOHB, ARFGEF2, CCNB1, TOMM20, AGO1, RPRD1A, TCEA1, IL17RC, RUFY2, P3H4, ADGRL3, FBL, ZNF706, RPL18A, TBC1D15, ALDH18A1, AP3S2, DLC1, INTS3,
PAQR5, CCDC88C, SEPTIN2, ARHGEF7, FOXJ3, LAMTOR1, UQCRC1, CTSA, MAN1C1, ATL3, AGO4, HMG20A, CERS2, NUDT21, MRPL13, MAD1L1, FBXO3, ECI1, XYLT2, CDK19, PHC1, AP3D1, KLHL15, STIL, RPL31,
USP10, ZNF331, GDI2, FLNA, MANEAL, PPAN, CCDC47, PRKD3, RTN2, PSMD2, PRRC2C, KIAA1191, GATA6, ABCA3, IKZF5, FGF7, NUP188, RFC3, ZNF598, PPP2R1A, TDRD3, DPY19L4, POGZ, DTX2, METTL22,
HAUS2, UEVLD, ADSS2, DLG5, GPATCH11, WAC, KIF2C, MLXIP, CTR9, SLC25A28, PYGB, PSD3, LDHB, RPL30, NETO2, RBM12B, BTN3A1, CDT1, CEP120, ZNF398, ADGRE2, COX5A, EIF4G2, PAIP1

Weak evidence from HITS-CLIP, PMID 19536157 (11):
- ZNF454 (zinc finger protein 454)
- KLRD1 (killer cell lectin like receptor D1)
- YTHDC1 (YTH N6-methyladenosine RNA binding protein C1)
- GOLGA2 (golgin A2)
- MAPKAPK5 (MAPK activated protein kinase 5)
- ACOX1 (acyl-CoA oxidase 1)
- ZBED1 (zinc finger BED-type containing 1)
- CDIPT (CDP-diacylglycerol--inositol 3-phosphatidyltransferase)
- PEA15 (proliferation and apoptosis adaptor protein 15)
- FAHD1 (FAH domain containing oxaloacetate decarboxylase 1)
- RFXAP (regulatory factor X associated protein)

Weak evidence from HITS-CLIP, PMID 21572407 (2):
- ARHGAP42 (Rho GTPase activating protein 42)
- PCNX2 (pecanex 2)

Weak evidence from HITS-CLIP, PMID 22473208 (324):
EMSY, TRIM8, ZBTB33, NFATC2IP, M6PR, TNFAIP1, MAP3K3, GABPB1, SSX2IP, DNM1L, PTGES3, CHIC1, SCAMP2, RNF216, LDLR, CYLD, ATP2B1, CRY2, NIBAN1, NUP98, SLC35F5, SCAMP5, CLOCK, ATG2B, FAM117B,
SLK, CNOT7, MKNK2, ZNF12, CAMTA1, VTI1A, TXLNA, AAK1, CPOX, SAMTOR, ACAP2, SLC4A7, OCRL, RAB12, GRAMD1A, PFKP, RFXANK, SOD2, ATG2A, MSMO1, NHLRC3, PRR14L, ATG14, SUSD6, PURB,
HBP1, SQSTM1, SEMA4B, BTN3A3, PEAK1, LPGAT1, USP3, CD47, DORIP1, GABBR1, TNFRSF21, FCHO2, ANKRD52, CFL2, USP28, ZRANB1, POLR3G, FOXK2, CASP2, TMEM245, ARID4B, ZBTB9, SLC16A9, ZNF597, PRPF4,
IFNAR1, ZNF280B, HCP5, TMEM167A, CTSS, CIT, USP32, ABCA1, MXI1, GRPEL2, VPS26A, FMNL3, TMEM64, N4BP1, PTGER4, ERAP1, FRMD6, EZH1, KLHL20, CEP57, IER3, RAB5B, ORAI1, NSD2, YOD1,
TMBIM6, SEC16A, HAUS8, LYSMD3, GBF1, RPL17, RUNDC1, ZNF280C, GID4, TOPORS, ARHGEF18, ARHGAP1, VCPKMT, AFF1, PPP3R1, ATP6V0E1, FEZ2, ETF1, NCAPD2, MIDN, ARHGAP35, ZBTB4, PIP4K2C, CCP110, SKI,
RRM2, HYCC2, OXR1, AP1G1, GPAM, RSRP1, TMEM67, REEP5, PLEKHO2, NPAT, GIGYF1, ACBD5, ARAP2, GAK, FAF2, ARCN1, C2orf69, GNS, RAB22A, GNAS, TNRC6A, JAK1, C9orf40, FBXO21, PPP6C,
DYNC1LI2, RAB11FIP1, SESN2, TRAPPC10, WDR37, PCMTD1, CRTC3, IFNAR2, MTF1, REEP3, ALDH9A1, ANKFY1, MED17, WDR89, KIF23, PARD6B, WDR1, TXNIP, RAN, ZBTB7A, KLHL28, ZNF770, FBXO48, UBR5, TBC1D17,
SAMD9L, ABHD2, PIP4K2A, TNKS2, TGOLN2, ACADSB, GBP3, EIF5A2, POFUT1, TADA2B, MIMS1, NR2C2, KATNAL1, MINK1, MIDEAS, IQSEC1, CCL1, ARL1, LAMC1, MAP3K14, FBXL5, TMEM267, MAK16, MECP2, CROT,
TAX1BP1, CAMK2N2, GAB1, AKTIP, UXS1, CYBRD1, FEM1C, MAPK1, RCCD1, PPP1R12B, POLQ, PNPLA4, PANK3, TRAPPC14, TCF4, CMTR2, NABP1, ATXN1, SSH2, UBC, SMAD6, EEA1, UBFD1, TENT5C, DNAJC27,
CHD9, STK17B, SLAIN2, RABEP1, VDAC1, SMAD5, EFCAB14, AGFG2, SNTB2, PKMYT1, USP16, ENTPD7, PRNP, REV1, HIF1AN, FBXO10, TPRG1L, TMEM138, LAPTM4A, SACK1D, PIGO, BTN3A2, NAA50, DENND5B, SRSF2,
TLCD3A, SEC23A, CAPRIN2, NRBP1, TMEM127, ZBTB6, ITPKB, TMX3, SGTB, MKRN1, SPOPL, SUCO, NUP35, ANKRD13C, GOLGA1, ANKRD12, BLOC1S3, ZBTB18, U2SURP, RAB30, UBE2Q2, ITCH, NIPA1, FYCO1, BTBD7,
BAGE5, ADD1, TANC1, TMEM123, MASTL, PLAGL2, NFAT5, ASB1, TWF1, DDHD1, INPP5F, CMPK1, CCDC137, SENP1, CEP97, TET3, PDZD11, CHAF1A, KPNA2, DUSP18, CRK, BRMS1L, VPS13C, STX6, PPP1R3B,
CCSER2, EEIG1, C6orf120, ZNF800, RAPGEF4, ANKIB1, LIMA1, E2F2, LASP1, MTMR3, RBBP7, HECA, TTPAL, GLO1, MICB, CHURC1, SACS, PAFAH1B1, PTPN4, PGM2L1, PHF6, MAP3K2, SIKE1, E2F5

Weak evidence from HITS-CLIP, PMID 22927820 (6):
CCDC30, ENTPD4, HAS2, MTMR9, SLC35F6, STAC2

Weak evidence from HITS-CLIP, PMID 23313552 (112):
ABCG8, ABHD18, ACOT9, ANKS4B, ASB16, ATP1B3, BCAS4, BHMT2, BKGD, C14orf119, C1orf50, CAPZA2, CCDC125, CCDC198, CCL5, CD28, CEP104, CPS1, CPT1A, CXorf38, DCTN5, DDI2, DNAJB13, DNAJB4, DNAL1,
DRAXIN, EIF2B2, ESR2, F2RL1, FAAP24, FKBP14, FOXRED2, GDF5-AS1, GEMIN8, GNB5, GPRIN3, GTF2H3, GTF2IRD2, GTF2IRD2B, H2BC11, HOOK3, HS3ST1, IRAK4, ISCA2, KCND3, KCNK6, KLF10, KLHL27, LDHD, LGSN
